(Z)-3-hydroxypropyl-N-(sulfonatooxy)methanimidothioate (cpd39635) in ModelSEED biochemistry

formula C4H7NO5S2, charge -2; SMILES O=S(=O)([O-])O[N-]C(=S)CCCO; InChIKey QQEAJSUGQLZBGH-UHFFFAOYSA-L

ChEBI 183091

Formed in:
- H2O + 3-hydroxypropyl-glucosinolate <=> D-Glucose + H+ + (Z)-3-hydroxypropyl-N-(sulfonatooxy)methanimidothioate (rxn56681)
Consumed in:
- (Z)-3-hydroxypropyl-N-(sulfonatooxy)methanimidothioate => Sulfate + S + 4-hydroxybutylnitrile (rxn56682)
- (Z)-3-hydroxypropyl-N-(sulfonatooxy)methanimidothioate => Sulfate + 3-hydroxypropyl isothiocyanate (rxn56687)